Type: protein
Organism: Homo sapiens

Curated causal relations that act on it:
- C1RL (Complement C1r subcomponent-like protein) up-regulates the activity of [this protein] by cleavage at Arg161 (NPANPVQrILGGHLD).
  Evidence (PMID 15385675; Chlorocebus aethiops, COS-1 cell): We demonstrate that coexpression of the proform of [this protein] (proHp) and C1r-LP in COS-1 cells effected cleavage of proHp in the endoplasmic reticulum. This cleavage depended on proteolytic activity of C1r-LP because mutation of the putative active-site Ser residue abolished the reaction. Furthermore, incubation of affinity-purified C1r-LP and proHp led to the cleavage of the latter protein. ProHp appeared to be cleaved at the expected site because substitution of Gly for Arg-161 blocked the reaction.

Regulated entity: HP
Identifier: P00738
Protein name: Haptoglobin